Curated chemical-gene interactions, Comparative Toxicogenomics Database
Organism: Homo sapiens

The compound results in increased expression of mRNA:
- BMP6, CXCL8, EREG, IL1B, IL24, MET, SLC7A11 (PMID 32816093)

The compound results in decreased activity of protein:
- PTGS2 (PMID 17164136)

The compound results in decreased expression of mRNA:
- SLPI (PMID 32816093)

Interactions in context:
- HLA-DQA1 gene SNP affects the susceptibility to the compound (PMID 20639878)
- HLA-DQB1 gene SNP affects the susceptibility to the compound (PMID 20639878)
- HLA-DRB1 gene SNP affects the susceptibility to the compound (PMID 20639878)
- HLA-DRB5 gene SNP affects the susceptibility to the compound (PMID 20639878)
- the compound inhibits the reaction [SLCO2A1 protein results in increased transport of Dinoprostone] (PMID 19843975)

Effects on cell and tissue processes:
- the compound results in increased apoptotic process, in Lung, Cell Line, Tumor (PMID 18466679)
- the compound affects cell cycle, in Lung, Cell Line, Tumor (PMID 18466679)
- Docetaxel promotes the reaction [the compound results in decreased cell population proliferation], in Lung, Cell Line, Tumor (PMID 18466679)
- the compound results in decreased cell population proliferation, in Lung, Cell Line, Tumor (PMID 18466679)
- the compound results in decreased regulation of blood pressure, in Cardiovascular System (PMID 18622250)

Compound: lumiracoxib (MeSH C473384)
